# TSHZ1 (teashirt zinc finger homeobox 1)

Organism: Homo sapiens
Source: CollecTRI
Content: signed transcription factor to target gene interactions collected from curated and text-mined resources

Repressed targets (1):
- MEIS3 (Meis homeobox 3): ExTRI, NTNU curated; PMID 22399680

Targets with no sign in the literature, counted as activated by default (2):
- HLA-E (major histocompatibility complex, class I, E): ExTRI; PMID 8262966
- TSHZ1 (teashirt zinc finger homeobox 1): ExTRI; PMID 22399680
